One subsystem of OptFlux repository model iAL1006, a genome-scale metabolic model of an organism that the file does not name: 20 reactions and 9 genes.

reaction | equation | compartment | EC | gene rule | PMID
peroxisomal fatty-acyl coenzyme A oxidase | heptadecanoyl-CoA_C38H68N7O17P3S + O2_O2 → H2O2_H2O2 + trans-heptadec-2-enoyl-CoA_C38H66N7O17P3S | peroxisome | 1.3.3.6 | Pc13g14410 | -
enoyl-CoA hydratase | H2O_H2O + trans-heptadec-2-enoyl-CoA_C38H66N7O17P3S → 3-hydroxyheptadecanoyl-CoA_C38H68N7O18P3S | peroxisome | 4.2.1.17 | ((Pc22g25120 or Pc22g21270) or Pc22g22390) or Pc12g14790 | -
3-hydroxyacyl-CoA dehydrogenase | 3-hydroxyheptadecanoyl-CoA_C38H68N7O18P3S + NAD(+)_C21H27N7O14P2 → NADH_C21H29N7O14P2 + 3-oxoheptadecanoyl-CoA_C38H66N7O18P3S | peroxisome | 1.1.1.35 | Pc22g00240 | -
acetyl-CoA C-acyltransferase | coenzyme A_C21H36N7O16P3S + 3-oxoheptadecanoyl-CoA_C38H66N7O18P3S → acetyl-CoA_C23H38N7O17P3S + pentadecanoyl-CoA_C36H64N7O17P3S | peroxisome | 2.3.1.16 | (((Pc15g00410 or Pc13g12930) or Pc21g04680) or Pc15g00410) or Pc13g12930 | -
peroxisomal fatty-acyl coenzyme A oxidase | O2_O2 + pentadecanoyl-CoA_C36H64N7O17P3S → H2O2_H2O2 + trans-pentadec-2-enoyl-CoA_C36H62N7O17P3S | peroxisome | 1.3.3.6 | Pc13g14410 | -
enoyl-CoA hydratase | H2O_H2O + trans-pentadec-2-enoyl-CoA_C36H62N7O17P3S → 3-hydroxypentadecanoyl-CoA_C36H64N7O18P3S | peroxisome | 4.2.1.17 | ((Pc22g25120 or Pc22g21270) or Pc22g22390) or Pc12g14790 | -
3-hydroxyacyl-CoA dehydrogenase | 3-hydroxypentadecanoyl-CoA_C36H64N7O18P3S + NAD(+)_C21H27N7O14P2 → 3-oxopentadecanoyl-CoA_C36H62N7O18P3S + NADH_C21H29N7O14P2 | peroxisome | 1.1.1.35 | Pc22g00240 | -
acetyl-CoA C-acyltransferase | 3-oxopentadecanoyl-CoA_C36H62N7O18P3S + coenzyme A_C21H36N7O16P3S → tridecanoyl-CoA_C34H60N7O17P3S + acetyl-CoA_C23H38N7O17P3S | peroxisome | 2.3.1.16 | (((Pc15g00410 or Pc13g12930) or Pc21g04680) or Pc15g00410) or Pc13g12930 | -
peroxisomal fatty-acyl coenzyme A oxidase | tridecanoyl-CoA_C34H60N7O17P3S + O2_O2 → H2O2_H2O2 + trans-tridec-2-enoyl-CoA_C34H58N7O17P3S | peroxisome | 1.3.3.6 | Pc13g14410 | -
enoyl-CoA hydratase | H2O_H2O + trans-tridec-2-enoyl-CoA_C34H58N7O17P3S → 3-hydroxytridecanoyl-CoA_C34H60N7O18P3S | peroxisome | 4.2.1.17 | ((Pc22g25120 or Pc22g21270) or Pc22g22390) or Pc12g14790 | -
3-hydroxyacyl-CoA dehydrogenase | 3-hydroxytridecanoyl-CoA_C34H60N7O18P3S + NAD(+)_C21H27N7O14P2 → NADH_C21H29N7O14P2 + 3-oxotridecanoyl-CoA_C34H58N7O18P3S | peroxisome | 1.1.1.35 | Pc22g00240 | -
acetyl-CoA C-acyltransferase | coenzyme A_C21H36N7O16P3S + 3-oxotridecanoyl-CoA_C34H58N7O18P3S → undecanoyl-CoA_C32H56N7O17P3S + acetyl-CoA_C23H38N7O17P3S | peroxisome | 2.3.1.16 | (((Pc15g00410 or Pc13g12930) or Pc21g04680) or Pc15g00410) or Pc13g12930 | -
peroxisomal fatty-acyl coenzyme A oxidase | undecanoyl-CoA_C32H56N7O17P3S + O2_O2 → trans-undec-2-enoyl-CoA_C32H54N7O17P3S + H2O2_H2O2 | peroxisome | 1.3.3.6 | Pc13g14410 | -
enoyl-CoA hydratase | trans-undec-2-enoyl-CoA_C32H54N7O17P3S + H2O_H2O → 3-hydroxyundecanoyl-CoA_C32H56N7O18P3S | peroxisome | 4.2.1.17 | ((Pc22g25120 or Pc22g21270) or Pc22g22390) or Pc12g14790 | -
3-hydroxyacyl-CoA dehydrogenase | 3-hydroxyundecanoyl-CoA_C32H56N7O18P3S + NAD(+)_C21H27N7O14P2 → NADH_C21H29N7O14P2 + 3-oxoundecanoyl-CoA_C32H54N7O18P3S | peroxisome | 1.1.1.35 | Pc22g00240 | -
acetyl-CoA C-acyltransferase | coenzyme A_C21H36N7O16P3S + 3-oxoundecanoyl-CoA_C32H54N7O18P3S → acetyl-CoA_C23H38N7O17P3S + nonanoyl-CoA_C30H52N7O17P3S | peroxisome | 2.3.1.16 | (((Pc15g00410 or Pc13g12930) or Pc21g04680) or Pc15g00410) or Pc13g12930 | -
peroxisomal fatty-acyl coenzyme A oxidase | nonanoyl-CoA_C30H52N7O17P3S + O2_O2 → trans-non-2-enoyl-CoA_C30H50N7O17P3S + H2O2_H2O2 | peroxisome | 1.3.3.6 | Pc13g14410 | -
enoyl-CoA hydratase | trans-non-2-enoyl-CoA_C30H50N7O17P3S + H2O_H2O → 3-hydroxynonanoyl-CoA_C30H52N7O18P3S | peroxisome | 4.2.1.17 | ((Pc22g25120 or Pc22g21270) or Pc22g22390) or Pc12g14790 | -
3-hydroxyacyl-CoA dehydrogenase | 3-hydroxynonanoyl-CoA_C30H52N7O18P3S + NAD(+)_C21H27N7O14P2 → NADH_C21H29N7O14P2 + 3-oxononanoyl-CoA_C30H50N7O18P3S | peroxisome | 1.1.1.35 | Pc22g00240 | -
acetyl-CoA C-acyltransferase | coenzyme A_C21H36N7O16P3S + 3-oxononanoyl-CoA_C30H50N7O18P3S → acetyl-CoA_C23H38N7O17P3S + heptanoyl-CoA_C28H48N7O17P3S | peroxisome | 2.3.1.16 | (((Pc15g00410 or Pc13g12930) or Pc21g04680) or Pc15g00410) or Pc13g12930 | -

Genes: Pc22g00240, Pc22g25120, Pc22g21270, Pc22g22390, Pc12g14790, Pc15g00410, Pc13g12930, Pc21g04680, Pc13g14410

Subsystem: Peroxisomal beta oxidation (uneven)